Organism: Neisseria meningitidis serogroup B (strain ATCC BAA-335 / MC58)

Sub-pathway: UDP from UMP (UMPK route)
Step 1 of 1: Uridylate kinase, gene pyrH (NMB2103), UniProt P65932, EC 2.7.4.22
  UMP + ATP = UDP + ADP [RHEA:24400]
  Regulation: Allosterically activated by GTP. Inhibited by UTP.
  Location: Cytoplasm
  Function: Catalyzes the reversible phosphorylation of UMP to UDP.

Sub-pathway: CTP from UDP
Step 2 of 2: CTP synthase, gene pyrG (NMB1554), UniProt Q9JYJ8, EC 6.3.4.2
  UTP + L-glutamine + ATP + H2O = CTP + L-glutamate + ADP + phosphate + 2 H(+) [RHEA:26426]
  L-glutamine + H2O = L-glutamate + NH4(+) [RHEA:15889]
  UTP + NH4(+) + ATP = CTP + ADP + phosphate + 2 H(+) [RHEA:16597]
  Regulation: Allosterically activated by GTP, when glutamine is the substrate; GTP has no effect on the reaction when ammonia is the substrate. The allosteric effector GTP functions by stabilizing the protein conformation that binds the tetrahedral intermediate(s) formed during glutamine hydrolysis. Inhibited by the product CTP, via allosteric rather than competitive inhibition.
  Function: Catalyzes the ATP-dependent amination of UTP to CTP with either L-glutamine or ammonia as the source of nitrogen. Regulates intracellular CTP levels through interactions with the four ribonucleotide triphosphates.
  Evidence for the pathway: by sequence model

Pathway: CTP biosynthesis via de novo pathway (pyrimidine metabolism) in Neisseria meningitidis serogroup B (strain ATCC BAA-335 / MC58).
